Ubiquitin E3 ligase (Cul3, GAN1, Rbx1)
Mammalia, CORUM

Synonyms: Ubiquitin E3 ligase (Cul3, KLHL16, Rbx1)
Functions: cullin-RING ubiquitin ligase complex
Cell line: COS1 cells
Purification: anti tag coimmunoprecipitation
Reference: PMID 15983046

Subunits (3):
- Cul3: Cullin-3
- GAN: Gigaxonin
- Rbx1: Protein Rbx1
